POU3F2: pathway-derived functional interactions
Reactome functional interaction network. Organism: Homo sapiens.

- POU3F2 acts on [expression control] AVP, GNRH1, GRM5, IFNAR1, KCNN3, OXT.
- POU3F2 is acted on by [expression control] CTBP2, SUZ12, TCF12.
- POU3F2 is functionally linked, without direction, to [same complex, shared input] POU3F1, SOX10.